Rps15 (MGI:MGI:98117)
Organism: Mus musculus
Type: Gene Ontology causal activity model

Annotated activities:
- Rps15 has protein binding; input Npm1 [physical interaction: PMID 15596447]